L-lysine biosynthesis via DAP pathway in Burkholderia mallei (strain NCTC 10229)

Class: Amino-acid biosynthesis

Sub-pathway: (S)-tetrahydrodipicolinate from L-aspartate
Step 4 of 4: 4-hydroxy-tetrahydrodipicolinate reductase, gene dapB (BMA10229_A1232), UniProt A2S5J7, EC 1.17.1.8
  (S)-2,3,4,5-tetrahydrodipicolinate + NAD(+) + H2O = (2S,4S)-4-hydroxy-2,3,4,5-tetrahydrodipicolinate + NADH + H(+) [RHEA:35323]
  (S)-2,3,4,5-tetrahydrodipicolinate + NADP(+) + H2O = (2S,4S)-4-hydroxy-2,3,4,5-tetrahydrodipicolinate + NADPH + H(+) [RHEA:35331]
  Location: Cytoplasm
  Evidence for the pathway: by sequence model

Sub-pathway: LL-2,6-diaminopimelate from (S)-tetrahydrodipicolinate (succinylase route)
Step 1 of 3: 2,3,4,5-tetrahydropyridine-2,6-dicarboxylate N-succinyltransferase, gene dapD (BMA10229_A3243), UniProt A2SB60, EC 2.3.1.117
  (S)-2,3,4,5-tetrahydrodipicolinate + succinyl-CoA + H2O = (S)-2-succinylamino-6-oxoheptanedioate + CoA [RHEA:17325]
  Location: Cytoplasm
  Evidence for the pathway: by sequence model
Step 3 of 3: Succinyl-diaminopimelate desuccinylase, gene dapE (BMA10229_A3241), UniProt A2SB58, EC 3.5.1.18
  N-succinyl-(2S,6S)-2,6-diaminopimelate + H2O = (2S,6S)-2,6-diaminopimelate + succinate [RHEA:22608]
  Cofactors: Zn(2+), Co(2+)
  Function: Catalyzes the hydrolysis of N-succinyl-L,L-diaminopimelic acid (SDAP), forming succinate and LL-2,6-diaminopimelate (DAP), an intermediate involved in the bacterial biosynthesis of lysine and meso-diaminopimelic acid, an essential component of bacterial cell walls.
  Evidence for the pathway: by sequence model

Sub-pathway: DL-2,6-diaminopimelate from LL-2,6-diaminopimelate
Step 1 of 1: Diaminopimelate epimerase, gene dapF (BMA10229_A2167), UniProt A2S862, EC 5.1.1.7
  (2S,6S)-2,6-diaminopimelate = meso-2,6-diaminopimelate [RHEA:15393]
  Location: Cytoplasm
  Evidence for the pathway: by sequence model
